Reaction: H(+) (MNXM1) + 2-aminomalonate semialdehyde (MNXM2124) + NADPH (MNXM738702) = NADP(+) (MNXM5) + L-serine (MNXM737787)
Mass and charge balanced.
Compounds:
- H(+) (MNXM1; mnx:PROTON), H, charge 1, SMILES [H+]
- 2-aminomalonate semialdehyde (MNXM2124; chebi:77662), C3H5NO3, charge 0, SMILES [NH3+][C@@H](C=O)C(=O)[O-]
- NADPH (MNXM738702; chebi:57783), C21H26N7O17P3, charge -4, SMILES NC(=O)C1=CN([C@@H]2O[C@H](COP(=O)([O-])OP(=O)([O-])OC[C@H]3O[C@@H](N4C=NC5=C4N=CN=C5N)[C@H](OP(=O)([O-])[O-])[C@@H]3O)[C@@H](O)[C@H]2O)C=CC1
- NADP(+) (MNXM5; chebi:58349), C21H25N7O17P3, charge -3, SMILES NC(=O)C1=CC=C[N+]([C@@H]2O[C@H](COP(=O)([O-])OP(=O)([O-])OC[C@H]3O[C@@H](N4C=NC5=C4N=CN=C5N)[C@H](OP(=O)([O-])[O-])[C@@H]3O)[C@@H](O)[C@H]2O)=C1
- L-serine (MNXM737787; chebi:33384), C3H7NO3, charge 0, SMILES [NH3+][C@@H](CO)C(=O)[O-]

The same reaction in each source database:
- BiGG: 2-Aminomalonate semialdehyde + H+ + Nicotinamide adenine dinucleotide phosphate - reduced = Nicotinamide adenine dinucleotide phosphate + L-Serine
- KEGG: L-Serine + NADP+ <=> 2-Aminomalonate semialdehyde + NADPH + H+
- MetaCyc: L-serine + NADP+ => 3-oxo-L-alanine + NADPH + H+
- Rhea: L-serine + NADP(+) = 2-aminomalonate semialdehyde + NADPH + H(+)
- ModelSEED: NADP + L-Serine = NADPH + H+ + 2-Aminomalonate semialdehyde
- VMH: Nicotinamide adenine dinucleotide phosphate + L-serine => Nicotinamide adenine dinucleotide phosphate - reduced + h + 2-Aminomalonate semialdehyde

Names: L-serine dehydrogenase; L-serine:NADP+ 3-oxidoreductase; R06126; serine 3-dehydrogenase; serine 3-dehydrogenase (NADP(+))
EC numbers: 1.1.1.276 (serine 3-dehydrogenase (NADP(+)))
Source identifiers: BiGG LSERDHr, KEGG R06126, MetaCyc RXN0-2201, Rhea 21596, ModelSEED rxn04137, VMH LSERDHr
MetaNetX MNXR101242
